A biochemical reaction

[Equation]
UDP-glucose + 1,2-Diacyl-3-alpha-D-glucosyl-sn-glycerol <=> UDP + alpha-Kojibiosyldiacylglycerol

[Compounds]
* UDP (C00015, C9H14N2O12P2)
* UDP-glucose (C00029, C15H24N2O17P2)
* 1,2-Diacyl-3-alpha-D-glucosyl-sn-glycerol (C06364, C11H16O10R2)
* alpha-Kojibiosyldiacylglycerol (C06365, C17H26O15R2)

[Substrate-product pairs]
* UDP / UDP-glucose (RC00005)
* 1,2-Diacyl-3-alpha-D-glucosyl-sn-glycerol / alpha-Kojibiosyldiacylglycerol (RC00049)

[Pathways]
* Glycerolipid metabolism (map00561)
* Metabolic pathways (map01100)

The reaction described above: UDP-glucose:1,2-diacyl-3-O-(alpha-D-glucopyranosyl)-sn-glycerol (1->2) glucosyltransferase
KEGG reaction R05164

[Enzymes]
* diglucosyl diacylglycerol synthase (1,2-linking) (EC 2.4.1.208)

[Orthologs]
* 1,2-diacylglycerol-3-alpha-glucose alpha-1,2-glucosyltransferase (dgs, bgsA, K13677)

[Cross-references]
* RHEA: 19168
